CLK1 (Homo sapiens): relations recorded in PhosphoSitePlus

CLK1 controls phosphorylation of ABL1 [PMID 15696159, 16888623, 18794806, 19643477, 19804365, 23186163 and 1 more]; NR5A1 [PMID 14596681, 15523052, 17901130, 19995909, 35592512]; PTPN1 [PMID 10480872, 11579209, 18691976, 20615878, 22115753, 22617229 and 15 more]; RBM17 [PMID 17287340, 18707149, 19651622, 20068231, 20230923, 20363803 and 26 more]; SNRNP70 [PMID 15144186, 15570572, 16674116, 17924679, 18212344, 18452278 and 48 more].